A compound

Properties:
Formula: C27H43NO8
Exact mass: 509.2989
Mol weight: 509.63

Classification:
Phytochemical compounds > Alkaloids > Alkaloids derived by amination reactions > Steroid alkaloids

Name of this compound: Germine
KEGG compound C10807

Cross-references:
CAS: 508-65-6
PubChem: 12990
KNApSAcK: C00002250 C00028300
NIKKAJI: J12.218A
